Type: chemical
Organism: Homo sapiens

Targets:
1. [this chemical] up-regulates NR1H3 by chemical activation. Other

Regulator: GW 3965
Identifier: CHEBI:79995